# IL-12 heterodimer complex

Organism: Homo sapiens

## Subunits
Interleukin-12 subunit alpha (IL12A, UniProt P29459). Cytokine that can act as a growth factor for activated T and NK cells, enhance the lytic activity of NK/lymphokine-activated Killer cells, and stimulate the production of IFN-gamma by resting PBMC.
Interleukin-12 subunit beta (IL12B, UniProt P29460). Cytokine that can act as a growth factor for activated T and NK cells, enhance the lytic activity of NK/lymphokine-activated killer cells, and stimulate the production of IFN-gamma by resting PBMC.